12alpha-hydroxy-3-oxochola-4-en-24-oate + NAD(+) = 12alpha-hydroxy-3-oxochola-4,6-dien-24-oate + NADH + H(+)
Rhea reaction RHEA:74303

Left side:
- 12alpha-hydroxy-3-oxochola-4-en-24-oate [12α-hydroxy-3-oxochola-4-en-24-oate(1−)]: CHEBI:193152; formula C24H35O4, charge -1; SMILES C[C@H](CCC(=O)[O-])[C@H]1CC[C@H]2[C@@H]3CCC4=CC(=O)CC[C@]4(C)[C@H]3C[C@H](O)[C@]12C
- NAD(+) [NAD(1−)]: CHEBI:57540; formula C21H26N7O14P2, charge -1; SMILES NC(=O)c1ccc[n+]([C@@H]2O[C@H](COP(=O)([O-])OP(=O)([O-])OC[C@H]3O[C@@H](n4cnc5c(N)ncnc54)[C@H](O)[C@@H]3O)[C@@H](O)[C@H]2O)c1
Right side:
- 12alpha-hydroxy-3-oxochola-4,6-dien-24-oate [12α-hydroxy-3-oxochola-4,6-dien-24-oate]: CHEBI:58804; formula C24H33O4, charge -1; SMILES C[C@H](CCC(=O)[O-])[C@H]1CC[C@H]2[C@@H]3C=CC4=CC(=O)CC[C@]4(C)[C@H]3C[C@H](O)[C@]12C
- NADH [NADH(2−)]: CHEBI:57945; formula C21H27N7O14P2, charge -2; SMILES NC(=O)C1=CN([C@@H]2O[C@H](COP(=O)([O-])OP(=O)([O-])OC[C@H]3O[C@@H](n4cnc5c(N)ncnc54)[C@H](O)[C@@H]3O)[C@@H](O)[C@H]2O)C=CC1
- H(+) [hydron]: CHEBI:15378; formula H, charge 1; SMILES [H+]
Reaction SMILES (left to right): [H][C@@]12CC/C3=C/C(=O)CC[C@]3(C)[C@@]1([H])C[C@H](O)[C@@]1(C)[C@@]2([H])CC[C@]1([H])[C@H](C)CCC(=O)[O-].NC(=O)C1=CC=C[N+]([C@@H]2O[C@H](COP(=O)([O-])OP(=O)([O-])OC[C@H]3O[C@@H](N4C=NC5=C4N=CN=C5N)[C@H](O)[C@@H]3O)[C@@H](O)[C@H]2O)=C1>>[H][C@@]12/C=C\C3=C\C(=O)CC[C@]3(C)[C@@]1([H])C[C@H](O)[C@@]1(C)[C@@]2([H])CC[C@]1([H])[C@H](C)CCC(=O)[O-].NC(=O)C1=CN([C@@H]2O[C@H](COP(=O)([O-])OP(=O)([O-])OC[C@H]3O[C@@H](N4C=NC5=C4N=CN=C5N)[C@H](O)[C@@H]3O)[C@@H](O)[C@H]2O)C=CC1.[H+]
Status: approved, chemically balanced.

Literature: PMID:32555455
